iso-C15:0 ACP (cpd17012) in ModelSEED biochemistry

formula C15H29OX, charge 0, mass 226.0

Formed in:
- ATP + fa3 + ACP <=> PPi + AMP + iso-C15:0 ACP (rxn13651, EC 6.2.1.20)
- 8 NADPH + 8 H+ + 4 Malonyl-acyl-carrierprotein- + Iso-C7:0 ACP <=> 4 H2O + 8 NADP + 4 CO2 + 4 ACP + iso-C15:0 ACP (rxn13668, EC 2.3.1.41)
Consumed in:
- Glycerol-3-phosphate + 0.25 Octadecenoyl-ACP + 0.38 Hexadecenoyl-ACP + 0.02 Octadecanoyl-ACP + 0.13 Palmitoyl-ACP + 0.13 Iso-C17:0 ACP + 0.07 Iso-C13:0 ACP + 0.12 Iso-C14:0 ACP + 0.33 iso-C15:0 ACP + 0.15 Iso-C16:0 ACP + 0.03 heptadecanoyl-ACP (n-C17:0ACP) + 0.25 heptadecenoyl ACP (C17:1ACP) + 0.02 pentadecanoyl-ACP (n-C15:0ACP) + 0.12 pentadecenoyl-ACP (C15:1ACP) <=> 1,2-diacyl-sn-glycerol 3-phosphate + 2 ACP (rxn13736)